Possible Homo sapiens genes, matched automatically to the figure's text: XDH, GAPDH, AN

Caption: Implementation of metabolic engineering strategies in S. cerevisiae to enhance xylose utilization via ameliorating cofactor imbalance, including (I) discovery of NADH-preferred XR variants; (II) discovery of NADP+-preferred XDH variants; (III) enhancing NADPH regeneration through overexpressing NADP+-dependent GAPDH; (IV) enhancing NAD+ regeneration through overexpressing noxE; (V) improving NAD+ regeneration through the integration of acetate-consuming pathway. Abbreviation of metabolites−1,3-BPG, 1,3-bisphosphoglycerate; 6-PGL, 6-phosphogluconolactone; G6P, glucose-6-phosphate; G3P, glyceraldehyde-3-phosphate. Abbreviation of enzymes—XR, xylose reductase; XDH, xylose dehydrogenase; ZWF, glucose-6-phosphate dehydrogenase; GAPDH, glyceraldehyde-3-phosphate dehydrogenase; noxE, NADH oxidase; AADH, acetylating acetaldehyde dehydrogenase; ADH, alcohol dehydrogenase.
Paper: Enhancing the Co-utilization of Biomass-Derived Mixed Sugars by Yeasts. Meirong Gao, et al. Front Microbiol. 2018;9:3264. PMC6349770, F2
Pathway figure: Implementation of metabolic engineering strategies in S
